Reaction: H2O + Methylumbelliferyl-beta-cellobioside <-> beta-Cellobiose + Methylumbelliferol (SABIO-RK)

Cellvibrio japonicus: endo-1,4-beta-xylanase (EC 3.2.1.8), xyn11A (Q59674). Source: Substrate specificity in glycoside hydrolase family 10. Tyrosine 87 and leucine 314 play a pivotal role in discriminating between glucose and xylose binding in the proximal active site of Pseudomonas cellulosa xylanase 10A (PMID 10767281).
  H2O + Methylumbelliferyl-beta-cellobioside => beta-Cellobiose + Methylumbelliferol; recombinant; pH 7.2, 37 °C; kcat/Km(Methylumbelliferyl-beta-cellobioside) 53.33 M^-1 s^-1, kcat 2.433 ± 0.2167 s^-1, Km(Methylumbelliferyl-beta-cellobioside) 0.045 ± 0.0038 M
  H2O + Methylumbelliferyl-beta-cellobioside => Methylumbelliferol + beta-Cellobiose